PAX8-AS1 (Homo sapiens): relations recorded in Comparative Toxicogenomics Database

PAX8-AS1 is affected by Aflatoxin B2 alpha [PMID 30157460]; aflatoxin B1 [PMID 27153756]; aristolochic acid A [PMID 33212167]; bisphenol A [PMID 29275510, 36232920]; butanal [PMID 26079696]; capecitabine [PMID 36183961]; doxorubicin [PMID 29803840]; gold molecular entity [PMID 34973136]; propofol [PMID 35238236]; silicon dioxide [PMID 25895662]; temozolomide [PMID 31758290]; valproic acid [PMID 29154799].